an [acyl carrier protein] domain within a fatty acid synthase (cpd48734) in ModelSEED biochemistry

formula C14H26N3O8PR2S, charge 0; SMILES *[NH2+][C@@H](COP(=O)([O-])OCC(C)(C)[C@@H](O)C(=O)NCCC(=O)NCCS)C(*)=O

MetaCyc Fatty-Acid-Synthase-ACPs

Formed in:
- CoA + a stearoyl-[acp domain within a fatty acid synthase] <=> strcoa + an [acyl carrier protein] domain within a fatty acid synthase (rxn57463)
- CoA + a cerotoyl-[acp domain within a fatty acid synthase] <=> cerotoyl-CoA + an [acyl carrier protein] domain within a fatty acid synthase (rxn57638)